Organism: Saccharomyces cerevisiae S288C
Source: CYC2008 curated catalogue

Subunits:
- HSE1
- VPS27

Method: Affinity Capture-Western
References: PMID 12055639

Complex: Hse1p/Vps27p complex